STAT1 (signal transducer and activator of transcription 1, 91kDa)
Signalling relations curated in SPIKE. Organism: Homo sapiens.

- Member of: STAT (family); STAT1-STAT2 (complex)
- Upstream: MIR146A inhibits (-) STAT1. Luciferase activity assay [Tang 2009, PMID 19333922]
- Upstream: NMI activates (+) STAT1 by physical interaction [Kim 2007, PMID 17085014] [Zhu 1999, PMID 9989503]
- Upstream: ABL1 activates (+) STAT1 by transcription regulation [Colicelli 2010, PMID 20841568] [Youlyouz-Marfak 2008, PMID 17992189] [Ilaria 1996, PMID 8940193]
- Upstream: ANO9 activates (+) STAT1 by physical interaction [Youlyouz-Marfak 2008, PMID 17992189]
- Upstream: EIF2AK2 activates (+) STAT1 by phosphorylation [Ramana 2000, PMID 10637230]
- Upstream: ETS1 activates (+) the regulation of ICAM1 by STAT1 by mrna stability, acting on STAT1 [Yockell-Lelievre 2009, PMID 19935876]
- Upstream: MIR145 inhibits (-) STAT1 by mrna stability [Gregersen 2010, PMID 20098684]
- Upstream: PIAS4 inhibits (-) STAT1 by physical interaction [Liu 2001, PMID 11248056]
- Upstream: TRIM28 inhibits (-) STAT1 by physical interaction [Kamitani 2008, PMID 18381204]
- Upstream: ATR regulates (effect not stated) STAT1 by phosphorylation. QIN [Mu 2007, PMID 17478428]
- Upstream: PTPN2 inhibits (-) STAT1 by dephosphorylation [Lukosz 2009, PMID 19737086]
- Upstream: TYK2 activates (+) STAT1 by phosphorylation [Pelicano 1999, PMID 10435617]
- Upstream: PIAS1 inhibits (-) STAT1 by physical interaction [Levy 2002, PMID 11709556]
- Upstream: JAK1 activates (+) STAT1 by transcription regulation [Zhang 2004, PMID 14963018]
- Upstream: MAPK8 activates (+) STAT1 by phosphorylation [Zhang 2004, PMID 14963018]
- Upstream: MAPK9 activates (+) STAT1 by transcription regulation [Zhang 2004, PMID 14963018]
- Upstream: ETS1 activates (+) STAT1 by transcription regulation [Jung 2005, PMID 15996661]
- Downstream: STAT1 activates (+) FAS by transcription regulation [Youlyouz-Marfak 2008, PMID 17992189]
- Downstream: STAT1 activates (+) CDKN1A by transcription regulation [Youlyouz-Marfak 2008, PMID 17992189]
- Downstream: STAT1 activates (+) SOCS1 by transcription regulation [Yu 2004, PMID 15240659]
- Downstream: STAT1 activates (+) CDKN1B by transcription regulation [Youlyouz-Marfak 2008, PMID 17992189]
- Downstream: STAT1 inhibits (-) MYC by transcription regulation. Seeminngly a co-repressor. [Ramana 2000, PMID 10637230]
- Downstream: STAT1 activates (+) IRF1 by transcription regulation [Andersen 2008, PMID 17918184]
- Downstream: STAT1 activates (+) ICAM1 by transcription regulation [Yockell-Lelievre 2009, PMID 19935876]
- Downstream: STAT1 activates (+) MDC1 by transcription regulation [Townsend 2005, PMID 15784679]
- Downstream: STAT1 activates (+) FASLG by translational regulation [Battle 2002, PMID 12108949]
- Downstream: STAT1 activates (+) ISG15 by transcription regulation [Murray 2007, PMID 17312100]
- Downstream: STAT1 inhibits (-) the regulation of MMP9 by CREBBP by physical interaction, acting on CREBBP [Ma 2005, PMID 15894584]
- Downstream: STAT1 activates (+) IRF8 by transcription regulation [Hu 2008, PMID 19161415]
- Downstream: STAT1 activates (+) CASP1 by transcription regulation [Kim 2007, PMID 17085014] [Cuesta 2007, PMID 17339457]
- Downstream: STAT1 activates (+) the regulation of EPO by HIF-1 by transcription regulation, acting on ARNT [Hiroi 2009, PMID 19646959]
- Downstream: STAT1 inhibits (-) HIF, acting on HIF1A. Down regulation of transcription of HIF target genes [Hiroi 2009, PMID 19646959]
- Downstream: STAT1 regulates (effect not stated) CXCL11 by indirect. Extracted automatically from Kegg XML filespath:hsa04620
- Downstream: STAT1 regulates (effect not stated) CXCL9 by indirect. Extracted automatically from Kegg XML filespath:hsa04620
- Downstream: STAT1 regulates (effect not stated) CXCL10 by indirect. Extracted automatically from Kegg XML filespath:hsa04620
- Downstream: STAT1 regulates (effect not stated) CD40LG by indirect. Extracted automatically from Kegg XML filespath:hsa04620
- Interacts with: EGFR [PMID 12070153]; IL27RA (IP) [PMID 16189514]; PTK2 (IP) [PMID 16189514]; RACK1 (IP) [PMID 16189514]; MCM5 (IP) [PMID 16189514]; PTP4A3 (Y2H) [PMID 17145710]; SPTBN1 (Y2H) [PMID 20936779]; SPTAN1 (Y2H) [PMID 20936779]; FADD [PMID 10848577]; TRIM28 (Y2H) [PMID 18381204]; IL2RB (IP) [PMID 10602027, 16189514]; SHANK1 (Y2H) [PMID 20936779]; DCTN1 (Y2H) [PMID 20936779]; MDK (IP) [PMID 16713569]; GSTK1 (Y2H) [PMID 17145710]; KIT [PMID 9355737]; IL2RG (IP) [PMID 16189514]; TRADD [PMID 10848577]; LMO2 (IP) [PMID 16189514]; BRCA1 (IP) [PMID 16713569]; HSP90AB1 (Y2H) [PMID 20936779]; HSF1 (IP) [PMID 16189514]; EIF1AD (Y2H) [PMID 16189514]; BPIFB3 (Y2H) [PMID 17145710, 17353931]; KPNA1 (IP) [PMID 16713569]
- Interacts with: UBE2F (Y2H) [PMID 17145710]; UBE2I (IP) [PMID 16713569]; ERBB2 [PMID 16273093]; NMI (IP) [PMID 16189514, 17085014]; BMX (IP) [PMID 16189514]; SRC (IP) [PMID 10358079, 16189514]; ACTN4 (Y2H) [PMID 20936779]; STAT5B [PMID 10358045]; STAT5A [PMID 10358045]; STAT1 [PMID 8662591]; STAT1 [PMID 8662591]; STAT3 (IP) [PMID 9535918, 12070153, 16189514]; TNFRSF1B [PMID 10848577]; TNFRSF1A (IP) [PMID 12748169, 16189514]; TP53 (IP) [PMID 14602726]; MCM3 (IP) [PMID 16189514]; GFAP (Y2H) [PMID 20936779]